fuscimiditide biosynthetic gene cluster from Thermobifida fusca  (MIBiG BGC0003065)

Organism: Thermobifida fusca  (NCBI taxon 2021)
Biosynthetic class: ribosomal, RiPP (RiPP type Graspetide; Core peptide mentioned above is that of fuscimiditide characterized from heterologous expression. Extracts from T. fusca contain a peptide lacking the first two amino acids in the core peptide mentioned above.; precursor peptide tgmA, core AGTMRVTYPDGQKPGQSDVEKD)
Locus: CP063232.1, positions 3057202-3059558. Evidence linking the locus to the compound: Heterologous expression [doi:10.1038/s41557-022-01022-y]; Enzymatic assays [doi:10.1038/s41557-022-01022-y]
Annotation: completeness complete, quality medium, entry pending.

Compounds
- fuscimiditide: C99H153N29O34S, 2324.0500 Da; class Macrocyclic; moieties Macrolactones and aspartimide ; bioactivity: inhibitor; structure evidence: Mass spectrometry [doi:10.1038/s41557-022-01022-y]; NMR [doi:10.1038/s41557-022-01022-y]

Genes, in cluster order
- tgmB (IM867_13375, QOS58363.1; 316 aa, + strand): ATP-grasp ribosomal peptide maturase
- tgmA (IM867_13380, QOS58364.1; 89 aa, + strand): precursor
- tgmC (IM867_13385, QOS58365.1; 376 aa, + strand): ATP-grasp peptide maturase system methyltransferase. predicted role: biosynthetic, additional; domains PCMT

References: doi:10.1038/s41557-022-01022-y